MNXR171407: reaction in the MetaNetX namespace

Reaction: prostaglandin F2alpha (MNXM1364070) + H(+) (MNXM1) + CoA (MNXM727276) = prostaglandin F2alpha-CoA (MNXM747263) + H2O (WATER)
Mass and charge balanced.

The same reaction in each source database:
- Rhea 59948: prostaglandin F2alpha-CoA + H2O = prostaglandin F2alpha + CoA + H(+)
